SynGO synapse annotation of IL1RAPL1
GO-CAM causal activity model. Organism: Homo sapiens.
Rationale: Fig. 1e,f,g,h; overexpression of IL1RAPL1 in hippocampal neurons promotes excitatory but not inhibitory synapses formation Literal: "Only the extracellular domain of IL1RAPL1 was required to increase the excitatory (VGLUT1-positive, Fig. 1E and G), but not the inhibitory (VGAT-positive, Fig. 1F and H)," Fig. 2; IL1RAPL1 promote functional excitatory synapse formation Literal: "Finally, in IL1RAPL1 over-expressing neurons, but not in neurons over-expressing IL1RAPL1ΔN, an increase in the number of pre-synaptic contacts was associated with an increase of the miniature excitatory post-synaptic current (mEPSC) frequency (Fig. 2C and D" "COS-7 cells transfected with GFP (negative control), neuroligin-2 (positive control), HA-IL1RAPL1 (either fulllength or lacking the extracellular domain, IL1RAPL1ΔN) or HA-IL1RAPL2 were co-cultured with hippocampal neurons at DIV 8. After 3 days of co-culture, we fixed the cells, and the pre-synapses were visualized using an antibody against synapsin I. COS-7 cells expressing wild-type (wt) IL1RAPL1, IL1RAPL2 and neuroligin-2, but not IL1RAPL1ΔN, induced pre-synaptic differentiation in contacting axons, showing significantly higher levels of synapsin I intensity compared with the COS-7 cells expressing GFP (Fig. 2F and H," "However, IL1RAPL1-expressing COS-7 cells were not able to recruit VGAT-positive pre-synaptic terminals (Fig. 2G)." 7/6/2017 Pim - The term "presynapse assembly" is allowed over "synapse assembly" because of the experiments in non-neuronal cels where expressed IL1RAPL1 is able to induce aggregation of presynaptic marker proteins.. Experimental description: IL1RAPL1 was overexpressed in rat hippocampal neurons Literal form M&M "Cell culture, transfection, staining and quantification of primary rat hippocampal neurons Low-density hippocampal neuronal cultures were prepared from E18-E19 rat hippocampi as previously described with minor modifications" 7/6/2017 Pim - Species of the over-expressed protein is traced back to **human** species via mRNA accession number AF284435 in PMID:20096586. literal: "Original, full-length cDNA construct of IL1RAPL1 was obtained by J. Sims (Amgen) (AF284435, aa 1-696). "

Annotated activities:
1. activity of IL1RAPL1 [cell-based assay, confocal microscopy, over expression analysis: PMID 21926414]
   part of: regulation of presynapse assembly (occurs in glutamatergic synapse (part of hippocampal formation)) [PMID 21926414]

Gene products: IL1RAPL1